Regulon: ExuR regulon
Organism: Yersinia pestis KIM
Source: RegPrecise 3
Regulator type: Transcription factor
Regulation mode: repressor
Size: 7 genes in 5 operons
Method: comparative genomics reconstruction; positions are relative to the first gene's start codon
Biological process: Galacturonate utilization
Effector: Galacturonate
Regulator family: GntR/Others
Regulator locus tag: y3602
Regulog: ExuR - Enterobacteriales

Regulated operons:
- uxaC-uxaB-uxaA. Site: TAATTGGTGTGATAACTTT at -69 (score 6). Genes: uxaC (y3600): Uronate isomerase (EC 5.3.1.12); uxaB (y3599): Altronate oxidoreductase (EC 1.1.1.58); uxaA (y3598): Altronate hydrolase (EC 4.2.1.7).
- exuR. Site: TAAGTGGTATAACAAATCC at -105 (score 5.8). Genes: exuR (y3602): D-galacturonate transcriptional repressor, GntR family.
- exuT. Site: AAAtctGTATGACAAgTTa at -515 (score 5.6). Genes: exuT (y3601): Hexuronate transporter.
- uxuB. Site: AAACTGGTCTAACAACTTT at -91 (score 5.3). Genes: uxuB (y2903): D-mannonate oxidoreductase (EC 1.1.1.57).
- uxuA. Site: AAATCGGTATAACAACATT at -240 (score 5.2). Genes: uxuA (y2902): Mannonate dehydratase (EC 4.2.1.8).
